Network: Benzene to CYP-mediated metabolism
KEGG network element N01399, Homo sapiens
Type: Env factor

## Definition
BZ -- (CYP2E1,CYP2F1) -> C01782 -> Phenol -- CYP2E1 -> HQ -> Cu -> Superoxide

## Steps
(1) BZ (Benzene) is converted or moved to C01782 (Benzene oxide) by (CYP2E1,CYP2F1).
(2) C01782 leads to Phenol.
(3) Phenol is converted or moved to HQ (Hydroquinone) by CYP2E1.
(4) HQ leads to Cu (Copper).
(5) Cu leads to Superoxide.

## Perturbants
* C01407 (BZ)  Benzene

## Metabolites
* Benzene oxide (C01782)
* Phenol (C00146)
* Hydroquinone (C00530)
* Copper (C00070)
* Superoxide (C00704)

## Genes
* CYP2E1; cytochrome P450 family 2 subfamily E member 1 (GeneID 1571)
* CYP2F1; cytochrome P450 family 2 subfamily F member 1 (GeneID 1572)

## Network maps
* CYP-mediated ROS formation (cancer) (nt06251)

## Pathways
* Chemical carcinogenesis - reactive oxygen species (hsa05208)

## Diseases
* Acute myeloid leukemia (H00003)

## References
* McHale CM et al. Current understanding of the mechanism of benzene-induced leukemia in humans: implications for risk assessment. Carcinogenesis 33:240-52 (2012) doi:10.1093/carcin/bgr297
* Scharf P et al. Cellular and Molecular Mechanisms of Environmental Pollutants on Hematopoiesis. Int J Mol Sci 21:E6996 (2020) doi:10.3390/ijms21196996
* Snyder R and Hedli CC. An overview of benzene metabolism. Environ Health Perspect 104 Suppl 6:1165-71 (1996) PMID:9118888
* Kawanishi S et al. The role of metals in site-specific DNA damage with reference to carcinogenesis. Free Radic Biol Med 32:822-32 (2002) doi:10.1016/S0891-5849(02)00779-7
